Reaction: L-alanine (MNXM1105732) + ATP (MNXM3) + UDP-N-glycolylmuramate (MNXM7867) = UDP-N-glycolylmuramoyl-L-alanine (MNXM13225) + ADP (MNXM40333) + phosphate (MNXM9)
Not balanced or not checked.

The same reaction in each source database:
- BiGG: ADP C10H12N5O10P2 + H+ + Phosphate + UDP-N-glycolylmuramoyl-L-alanine = L-Alanine + ATP C10H12N5O13P3 + UDP-N-glycolylmuramate
- ModelSEED: ATP + L-Alanine + UDP-N-glycolylmuramate = ADP + Phosphate + H+ + UDP-N-glycolylmuramoyl-L-alanine

Names: UDP-N-glycolylmuramoyl-L-alanine synthetase; UGMAS

Source identifiers: BiGG UGMAS, ModelSEED rxn10780
MetaNetX MNXR105093
